Hierarchy: Risk Category of Japanese OTC Drugs (part 1 of 3)
KEGG BRITE hierarchy br08312

Drugs requiring guidance:
New approved switch OTC drugs
  Epinastine hydrochloride
    D01713 Epinastine hydrochloride (JAN)
  Oxiconazole nitrate
    D00885 Oxiconazole nitrate (JAN/USAN)
  Omeprazole
    D00455 Omeprazole (JP19/USP/INN)
  Orlistat
    D04028 Orlistat (JAN/USP/INN)
  Tadalafil
    D02008 Tadalafil (JAN/USP/INN)
  Naproxen
    D00118 Naproxen (JP19/USP/INN)
  Fexofenadine hydrochloride and pseudoephedrine hydrochloride
    D10252 Fexofenadine hydrochloride and pseudoephedrine hydrochloride
  Brimonidine tartrate
    D02076 Brimonidine tartrate (JAN/USAN)
  Flurbiprofen
    D00330 Flurbiprofen (JP19/USP/INN)
  Polycarbophil calcium
    D03306 Calcium polycarbophil (USP)
  Meloxicam
    D00969 Meloxicam (JAN/USP/INN)
  Mometasone furoate hydrate
    D03325 Mometasone furoate hydrate (JAN)
  Iodine and polyvinyl alcohol
    D07709 Polyvinyl alcohol and iodine
  Rabeprazole sodium
    D00724 Rabeprazole sodium (JP19/USP)
  Ramelteon
    D02689 Ramelteon (JAN/USAN/INN)
  Lansoprazole
    D00355 Lansoprazole (JP19/USP/INN)
  Levonorgestrel
    D00950 Levonorgestrel (JAN/USP/INN)
  Loxoprofen sodium hydrate, d-chlorpheniramine maleate, dihydrocodeine phosphate, dl-methylephedrine hydrochloride, guaifenesin and caffeine
    D01709 Loxoprofen sodium hydrate (JP19)
  Loxoprofen sodium hydrate, bromhexine hydrochloride, clemastine fumarate, dihydrocodeine phosphate and dl-methylephedrine hydrochloride
    D01709 Loxoprofen sodium hydrate (JP19)
  Loxoprofen sodium hydrate, mequitazine, L-carbocisteine and tipepidine hibenzate
    D01709 Loxoprofen sodium hydrate (JP19)
Powerful drugs
  Formalin
    D00017 Formaldehyde (USP)
  Yohimbine
    D06671 Yohimbine hydrochloride (USP)

First-class OTC drugs:
Inorganic and organic chemicals
  Aciclovir
    D00222 Acyclovir (USP)
    D02764 Acyclovir sodium (USAN)
  Aminophylline
    D00227 Aminophylline (USP/INN)
    D05429 Aminophylline hydrate (JP19)
  Ethyl icosapentate
    D01892 Icosapent ethyl (USAN)
  Isoconazole
    D04624 Isoconazole (USAN/INN)
    D01480 Isoconazole nitrate (JAN)
  Itopride hydrochloride
    D02729 Itopride hydrochloride (JAN)
  Oxiconazole
    D08313 Oxiconazole (INN)
    D00885 Oxiconazole nitrate (JAN/USAN)
  Clotrimazole
    D00282 Clotrimazole (JP19/USP/INN)
  Diethylstilbestrol
    D00577 Diethylstilbestrol (USP/INN)
  Dichlorvos
    D03791 Dichlorvos (USAN/INN)
  Cimetidine
    D00295 Cimetidine (JP19/USP/INN)
  Strychnine
    C06522 Strychnine
    D10470 Strychnine nitrate
  Peppermint oil
    D05432 Peppermint oil (NF)
  Rosskastanien extract
    D08738 Rosskastanien extract
  Theophylline
    D00371 Theophylline (JP19)
    D06103 Theophylline (USP)
  Testosterone
    D00075 Testosterone (JAN/USP)
  Testosterone propionate
    D00959 Testosterone propionate (JP19/USP)
  Tranexamic acid
    D01136 Tranexamic acid (JP19/USP/INN)
  Nicotine
    D03365 Nicotine (USP)
  Nizatidine
    D00440 Nizatidine (JP19/USP/INN)
  Vidarabine
    D06298 Vidarabine (JAN)
  Famotidine
    D00318 Famotidine (JP19/USP/INN)
  Propiverine hydrochloride
    D01007 Propiverine hydrochloride (JP19)
  Miconazole
    D00416 Miconazole (JP19/USP/INN)
    D00882 Miconazole nitrate (JP19/USP)
  Minoxidil
    D00418 Minoxidil (JAN/USP/INN)
  Methyltestosterone
    D00408 Methyltestosterone (JP19/USP/INN)
  Yohimbine
    D08685 Yohimbine (DCF)
    D06671 Yohimbine hydrochloride (USP)
  Ranitidine
    D00422 Ranitidine (USAN/INN)
    D00673 Ranitidine hydrochloride (JP19/USP)
  Roxatidine acetate hydrochloride
    D01467 Roxatidine acetate hydrochloride (JP19/USAN)
  Loxoprofen
    D08149 Loxoprofen (INN)
    D01709 Loxoprofen sodium hydrate (JP19)
Vitro diagnostics listed below
  ------ Luteinizing hormone kit (OTC)
  ------ SARS Coronavirus antigen kit (OTC)
  ------ SARS Coronavirus antigen and Influenza virus antigen kit (OTC)

Designated second-class OTC drugs:
Inorganic and organic chemicals
  Aspirin
    D00109 Aspirin (JP19/USP)
    D05181 Aspirin aluminum (JP19)
  Ethyl aminobenzoate
    D00552 Benzocaine (USP/INN)
  Amorolfine
    D02923 Amorolfine (USAN/INN)
    D01720 Amorolfine hydrochloride (JAN)
  Allylisopropylacetylurea
    D03975 Allylisopropylacetylurea
  Alminoprofen
    D01513 Alminoprofen (JP19/INN)
  Benzoic acid
    D00038 Benzoic acid (JP19/USP)
    D02277 Sodium benzoate (JP19/NF)
  Ibuprofen
    D00126 Ibuprofen (JP19/USP/INN)
  Estradiol
    D00105 Estradiol (JAN/USP/INN)
  Estradiol benzoate
    D01953 Estradiol benzoate (JP19/USP)
  Ethinylestradiol
    D00554 Ethinyl estradiol (USP)
  Ethenzamide
    D01466 Ethenzamide (JP19/INN)
  Casanthranol
    D03417 Casanthranol (JAN/USP)
  Ketoprofen
    D00132 Ketoprofen (JP19/USP/INN)
  Codeine
    C06174 Codeine
    D00195 Codeine (USP)
    D02101 Codeine phosphate (USP)
  Cortisone acetate
    D00973 Cortisone acetate (JP19/USP)
  Sasapyrine
    D00428 Salsalate (USP/INN)
  Salicylamide
    D01811 Salicylamide (JAN/USP/INN)
  Salicylic acid
    D00097 Salicylic acid (JP19/USP)
    D00566 Sodium salicylate (JP19/USP)
  Phenyl salicylate
    C14163 Phenyl salicylate
  Dihydrocodeine
    D07831 Dihydrocodeine (INN)
    D01481 Dihydrocodeine phosphate (JP19)
  Diphenhydramine
    D00300 Diphenhydramine (JP19/INN)
    D00669 Diphenhydramine hydrochloride (JP19/USP)
  Cerium oxalate
    D07103 Cerium oxalate
  Sennoside
    D02171 Sennosides (USP)
  Dexamethasone
    D00292 Dexamethasone (JP19/USP/INN)
  Dexamethasone acetate
    D02174 Dexamethasone acetate (JAN/USP)
  Terbinafine
    D02375 Terbinafine (USAN/INN)
    D02219 Terbinafine hydrochloride (JP19/USP)
  Triamcinolone acetonide
    D00983 Triamcinolone acetonide (JP19/USP)
  Nicotine
    D03365 Nicotine (USP)
  Neticonazole
    D01620 Neticonazole hydrochloride (JAN)
  Vitamin A oil
    D00069 Vitamin A oil (JP19)
  Hydrocortisone
    D00088 Hydrocortisone (JP19/USP/INN)
  Hydrocortisone acetate
    D00165 Hydrocortisone acetate (JP19/USP)
  Hydrocortisone butyrate
    D01619 Hydrocortisone butyrate (JP19/USP)
  Ethyl piperidinoacetylaminobenzoate
    D01519 Ethyl piperidinoacetylaminobenzoate (JAN)
  Pseudoephedrine
    D08449 Pseudoephedrine (INN)
    D00485 Pseudoephedrine hydrochloride (USP)
    D05649 Pseudoephedrine sulfate (USP)
  Butenafine
    D07596 Butenafine (INN)
    D01093 Butenafine hydrochloride (JP19/USAN)
  Flavoxate
    D07961 Flavoxate (INN)
    D00718 Flavoxate hydrochloride (JP19/USP)
  Fluocinolone acetonide
    D01825 Fluocinolone acetonide (JP19/USP/INN)
  Fluticasone propionate
    D01708 Fluticasone propionate (JAN/USP)
  Flunisolide
    D00324 Flunisolide (JAN/USP)
    D04214 Flunisolide acetate (USAN)
  Prednisolone
    D00472 Prednisolone (JP19/USP/INN)
  Prednisolone acetate
    D00980 Prednisolone acetate (JP19/USP/INN)
  Prednisolone valerate
    D03301 Prednisolone valerate acetate (JAN)
  Bromovalerylurea
    D01391 Bromovalerylurea (JP19)
  Promethazine
    D00494 Promethazine (JAN/INN)
    D00480 Promethazine hydrochloride (JP19/USP)
    D01242 Promethazine teoclate (JAN/INN)
    D03290 Promethazine methylenedisalicylate (JAN)
  Beclometasone dipropionate
    D00689 Beclomethasone dipropionate (USP)
  Bethanechol
    C06850 Bethanechol
    D01000 Bethanechol chloride (JP19/USP)
  Betamethasone valerate
    D01357 Betamethasone valerate (JP19/USP)
  Methylephedrine
    D08206 Methylephedrine (BAN)
    D02109 dl-Methylephedrine hydrochloride (JP19)
    D09842 dl-Methylephedrine saccharinate (JAN)
  Rauwolfia serpentina
    D05705 Rauwolfia serpentina (USP)
  Lanoconazole
    D01092 Lanoconazole (JP19/INN)
  Retinol
    D06543 Vitamin A (USP)
  Retinol acetate
    D01621 Retinol acetate (JP19)
  Retinol palmitate
    D00164 Retinol palmitate (JP19)
  Loperamide
    D08144 Loperamide (INN)
    D00729 Loperamide hydrochloride (JAN/USP)
Crude drugs
  Taxus cuspidata (Japanese yew)
    D12024 Japanese yew
  Cascara sagrada
    D04396 Cascara sagrada (USP)
  Dianthus herb
    D09124 Dianthus above ground part
    D09124 Dianthus above ground part
  Polygonum cuspidatum root
    D09130 Polygonum cuspidatum root
  Senna
    D06751 Senna leaf (JP19)
    D04395 Senna (USP)
  Senna pods
    D09549 Senna pods (Non-JPS)
  Ipecac
    D03868 Ipecac (JP19/USP)
  Processed aconite root
    D06784 Processed aconite root (JP19)
  Ephedra herb
    D06791 Ephedra herb (JP19)

Second-class OTC drugs:
Inorganic and organic chemicals
  Acrinol hydrate
    C12677 Acrinol
    D01248 Acrinol hydrate (JP19)
  Acitazanolast
    D03233 Acitazanolast hydrate (JAN)
  Aspirin
    D00109 Aspirin (JP19/USP)
    D05181 Aspirin aluminum (JP19)
  Acetaminophen
    D00217 Acetaminophen (JP19/USP)
  Azelastine
    D07483 Azelastine (INN)
    D00659 Azelastine hydrochloride (JP19/USP)
  Adenosinetriphosphoric acid
    D08646 Triphosadenine (DCF)
    D02300 Adenosine triphosphate disodium hydrate (JAN)
    D08647 Triphosadenine disodium salt
  Adrenaline (Epinephrine)
    D00095 Epinephrine (USP/INN)
    D00996 Epinephrine hydrochloride (JAN)
  Ethyl aminobenzoate
    D00552 Benzocaine (USP/INN)
  Amorolfine
    D02923 Amorolfine (USAN/INN)
    D01720 Amorolfine hydrochloride (JAN)
  Alimemazine
    D07125 Alimemazine (INN)
    D02245 Trimeprazine tartrate (USP)
  Allylisopropylacetylurea
    D03975 Allylisopropylacetylurea
  Aldioxa
    D02033 Aldioxa (JP19/USAN/INN)
  Alminoprofen
    D01513 Alminoprofen (JP19/INN)
  Alloclamide
    D01524 Alloclamide hydrochloride (JAN)
  Benzoic acid
    D00038 Benzoic acid (JP19/USP)
    D02277 Sodium benzoate (JP19/NF)
  Ambroxol
    D07442 Ambroxol (INN)
    D01479 Ambroxol hydrochloride (JAN)
  Isothipendyl
    D08091 Isothipendyl (INN)
    D01143 Isothipendyl hydrochloride (JAN)
  Isopropamide
    C07055 Isopropamide
    D01005 Isopropamide iodide (JAN/USP/INN)
  Isopropylantipyrine
    D01380 Isopropylantipyrine (JP19)
  Ibuprofen
    D00126 Ibuprofen (JP19/USP/INN)
  Ibuprofen piconol
    D01122 Ibuprofen piconol (JP19/USAN)
  Iproheptine
    D01515 Iproheptine Hydrochloride (JAN)
  Indometacin
    D00141 Indomethacin (USP)
    D01565 Indometacin farnesil (JAN)
  Ufenamate
    D01823 Ufenamate (JAN/INN)
  Exalamide
    D01585 Exalamide (JAN/INN)
  Econazole
    D03936 Econazole (USAN/INN)
    D00881 Econazole nitrate (JAN/USP)
  Estradiol
    D00105 Estradiol (JAN/USP/INN)
  Estradiol benzoate
    D01953 Estradiol benzoate (JP19/USP)
  Ethanol
    D00068 Alcohol (USP)
    D06542 Ethanol (JP19)
  Ethinylestradiol
    D00554 Ethinyl estradiol (USP)
  Ethyl cysteine
    D01559 Ethyl L-cysteine hydrochloride (JP19)
  Ethenzamide
    D01466 Ethenzamide (JP19/INN)
  Ebastine
    D01478 Ebastine (JP19/USAN/INN)
  Epinastine
    D01713 Epinastine hydrochloride (JAN)
    D07900 Epinastine (INN)
  Ephedrine
    D00124 Ephedrine (USP)
    D01386 Ephedrine hydrochloride (JP19/USP)
  Emedastine
    D07890 Emedastine (INN)
    D02249 Emedastine difumarate (JP19/USP)
  Ergocalciferol or Cholecalciferol
    D00187 Ergocalciferol (JP19/USP)
    D00188 Cholecalciferol (JP19/USP)
  Oxyquinoline
    D05321 Oxyquinoline (USAN)
    D02414 Oxyquinoline sulfate (NF)
  Oxiconazole
    D08313 Oxiconazole (INN)
    D00885 Oxiconazole nitrate (JAN/USAN)
  Oxytetracycline
    D00205 Oxytetracycline (JAN/USP/INN)
    D01596 Oxytetracycline hydrochloride (JP19/USP)
  Oxyphencyclimine
    D08325 Oxyphencyclimine (INN)
    D01006 Oxyphencyclimine hydrochloride (JAN)
  Oxypolyethoxydodecane
  Oxymetazoline
    D08322 Oxymetazoline (INN)
    D01022 Oxymetazoline hydrochloride (JAN/USP)
  Oxethazaine
    D01152 Oxethazaine (JP19/USAN)
  Kainic acid
    C12819 Kainic acid
    D02546 Kainic acid hydrate (JP19)
  Casanthranol
    D03417 Casanthranol (JAN/USP)
  Ferric oxide, saccharated
    D04616 Iron sucrose (USP)
  Carbinoxamine
    D07617 Carbinoxamine (INN)
    D01336 Carbinoxamine maleate (JAN/USP)
  Carbocysteine
    D06393 Carbocysteine (USAN)
    D00175 L-Carbocisteine (JP19)
  Reduced iron
  Guaiacol
    D00117 Guaiacol (JAN)
  Potassium guaiacolsulfonate
    D01610 Potassium guaiacolsulfonate (JP19)
    D05580 Potassium guaiacolsulfonate (USP)
  Ferric ammonium citrate
    D01644 Ferric ammonium citrate (JAN/USP)
  Griseofulvin
    D00209 Griseofulvin (JAN/USP/INN)
  Glycerin
    D00028 Glycerin (JP19/USP)
  Creosote
    D03318 Wood creosote (JP19)
  Cresol
    D01960 Cresol (JP19/NF)
    D06417 Saponated cresol solution (JP19)
  Cresolsulphonate
    D04339 Potassium cresolsulphonate (JAN)
  Clemastine
    D03535 Clemastine (USAN)
    D00666 Clemastine fumarate (JP19/USP)
  Clotrimazole
    D00282 Clotrimazole (JP19/USP/INN)
  Cloperastine
    D03557 Cloperastine (INN)
    D01569 Cloperastine fendizoate (JP19)
    D01609 Cloperastine Hydrochloride (JP19)
  Cromoglicic acid
    D07753 Cromoglicic acid (INN)
    D00526 Cromolyn sodium (USP)
  Chloramphenicol
    D00104 Chloramphenicol (JP19/USP/INN)
  Chlorzoxazone
    D00771 Chlorzoxazone (JAN/USP/INN)
  Chlorphenamine
    D07398 Chlorphenamine (INN)
    D00665 Chlorpheniramine maleate (JP19/USP)
    D00668 Dexchlorpheniramine maleate (USP)
  Chlorhexidine
    D07668 Chlorhexidine (INN)
    D00858 Chlorhexidine gluconate (JP19/USP)
    D01345 Chlorhexidine hydrochloride (JP19/USP)
  Aluminum silicate
    D03236 Synthetic aluminum silicate (JP19)
    D03237 Natural aluminum silicate (JP19)
  Magnesium aluminosilicate
    D07419 Almasilate (INN)
  Ketotifen
    D08105 Ketotifen (INN)
    D01332 Ketotifen fumarate (JP19/USAN)
  Ketoprofen
    D00132 Ketoprofen (JP19/USP/INN)
  Codeine
    C06174 Codeine
    D00195 Codeine (USP)
    D02101 Codeine phosphate (USP)
  Colistin
    D07746 Colistin (INN)
    D02138 Colistin sulfate (JP19/USP)
  Cortisone acetate
    D00973 Cortisone acetate (JP19/USP)
  Sasapyrine
    D00428 Salsalate (USP/INN)
  Sanalmin; Aluminum magnesium hydroxide
  Salicylamide
    D01811 Salicylamide (JAN/USP/INN)
  Salicylated alum powder
  Salicylic acid
    D00097 Salicylic acid (JP19/USP)
    D00566 Sodium salicylate (JP19/USP)
  Phenyl salicylate
    C14163 Phenyl salicylate
  Lead oxide
    C17379 Lead oxide
  Santonin
    D00154 Santonin (JP19)
  Sodium hypochlorite
    D01711 Sodium hypochlorite (JAN/USP)
  Diethyldithiocarbamate
    C19150 Diethyldithiocarbamic acid
  Dioctyl sodium sulfosuccinate
    D00305 Docusate sodium (USP)
  Dental phenol with camphor
    D04840 Dental phenol with camphor (JP19)
  Ciclopirox olamine
    D01364 Ciclopirox olamine (JAN/USP)
  Diclofenac
    D07816 Diclofenac (USAN/INN)
    D00904 Diclofenac sodium (JP19/USP)
  Dichloroisocyanuric acid
    D08650 Troclosene (DCF)
    D08651 Troclosene sodium
  Dicycloverine
    D07820 Dicycloverine (INN)
    D00717 Dicyclomine hydrochloride (JAN/USP)
  Bismuth subsalicylate
    D00728 Bismuth subsalicylate (JAN/USP)
  Bismuth subnitrate
    D01642 Bismuth subnitrate (JP19/USP)
  Bismuth subcarbonate
    D01757 Bismuth subcarbonate (JAN/USP)
  Siccanin
    D01257 Siccanin (JAN/INN)
  Dihydroxialuminium
    D02012 Dihydroxyaluminum aminoacetate (JAN/USP)
  Dihydrocodeine
    D07831 Dihydrocodeine (INN)
    D01481 Dihydrocodeine phosphate (JP19)
  Difeterol
    D09748 Difeterol (JAN/INN)
    D01701 Difeterol hydrochloride (JAN)
    D09747 Difeterol phosphate (JAN)
  Diphenidol
    D03858 Diphenidol (USAN/INN)
    D01318 Diphenidol hydrochloride (USAN)
  Diphenylpiperidinomethyldioxolan iodide
    D01600 Diphenylpiperidinomethyldioxolan iodide (JAN)
  Diphenylpyraline
    D07862 Diphenylpyraline (INN)
    D01172 Diphenylpyraline hydrochloride (JAN)
    D01627 Diphenylpyraline teoclate (JAN)
  Diphenhydramine
    D00300 Diphenhydramine (JP19/INN)
    D00669 Diphenhydramine hydrochloride (JP19/USP)
    D02419 Diphenhydramine salicylate (JAN)
    D03285 Diphenhydramine tannate (JP19)
  Dibucaine
    D00733 Dibucaine (USP)
    D02220 Dibucaine hydrochloride (JP19/USP)
  Dibunate
    D01700 Dibunate sodium (JAN)
  Diprophylline
    D00691 Dyphylline (USP)
  Bismuth subgallate
    D01398 Bismuth subgallate (JP19/USP)
  Dimenhydrinate
    D00520 Dimenhydrinate (JP19/USP/INN)
  Sodium bromide
    D02055 Sodium bromide (JP19)
  Cerium oxalate
    D07103 Cerium oxalate
  Magnesia alumina hydrate; Sanalmin
  Aluminum hydroxide
    D02416 Aluminum hydroxide (USP)
  Aluminum hydroxide - calcium carbonate - magnesium carbonate coprecipitate
  Aluminum hydroxide - sodium bicarbonate coprecipitate
  Aluminum hydroxide - magnesium carbonate
  Potassium hydroxide
    D01168 Potassium hydroxide (JP19/NF)
  Aluminum hydroxide - aluminum potassium sulfate coprecipitate
  Sucralfate
    C07314 Sucralfate
    D00446 Sucralfate (USP/INN)
  Scopolamine
    D00138 Scopolamine (INN)
    D02071 Scopolamine hydrobromide (USP)
  Sucralfate hydrate - macrogol mixture
  Sulconazole
    D08535 Sulconazole (INN)
    D00886 Sulconazole nitrate (JAN/USP)
  Sulfadiazine
    D00587 Sulfadiazine (JAN/USP/INN)
  Sulfamine
    D08543 Sulfanilamide (INN)
  Sulfamethoxazole
    D00447 Sulfamethoxazole (JP19/USP/INN)
    C17718 Sulfamethoxazole sodium
  Sulfisoxazole
    D00450 Sulfisoxazole (JP19/USP)
  Sulfisomidine
    D01526 Sulfisomidine (JAN)
  Purified sodium hyaluronate
    D03354 Hyaluronate sodium (USAN)
  Cetirizine
    D00664 Cetirizine hydrochloride (JP19/USP)
    D07662 Cetirizine (INN)
  Cetrimide
    D02164 Cetrimide (JAN)
  Sennoside
    D02171 Sennosides (USP)
  Sofalcone
    D01956 Sofalcone (JAN)
  Lead carbonate
  Albumin tannate
    D03339 Albumin tannate (JP19)
  Dried chasteberry extracts
    D10748 Chaste berry extract
  Tioconazole
    D00890 Tioconazole (JAN/USP/INN)
  Tiquizium
    D01875 Tiquizium bromide (JAN/INN)
  Tipepidine
    D08604 Tipepidine (INN)
    D01495 Tipepidine hibenzate (JP19)
    D02023 Tipepidine citrate (JAN)
  Timepidium bromide
    D02535 Timepidium bromide hydrate (JP19)
  DEET; N,N-Diethyl-meta-toluamide
    D02379 Diethyltoluamide (USP/INN)
  Theobromine
    C07480 Theobromine
  Dexamethasone
    D00292 Dexamethasone (JP19/USP/INN)
  Dexamethasone acetate
    D02174 Dexamethasone acetate (JAN/USP)
  Dextromethorphan
    D03742 Dextromethorphan (USP)
    D00848 Dextromethorphan hydrobromide (USP)
    ------ Dextromethorphan phenolphthalinate
  Thesit
    D01539 Laureth 4 (USAN)
  Thesit - Desitin
  Tetracycline
    D00201 Tetracycline (JAN/USP/INN)
    D02122 Tetracycline hydrochloride (JP19/USP)
  Tetryzoline
    D08578 Tetryzoline (INN)
    D00756 Tetrahydrozoline nitrate (JAN)
    D01023 Tetrahydrozoline hydrochloride (JAN/USP)
  Teprenone
    D01827 Teprenone (JP19/INN)
  Demethylchlortetracycline
    D03680 Demeclocycline (USP)
    D00290 Demeclocycline hydrochloride (USP)
  Terbinafine
    D02375 Terbinafine (USAN/INN)
    D02219 Terbinafine hydrochloride (JP19/USP)
  Tranilast
    D02027 Tranilast (JP19/USAN/INN)
  Triamcinolone acetonide
    D00983 Triamcinolone acetonide (JP19/USP)
  Trichloroisocyanuric acid
    D05985 Symclosene (USAN/INN)
  Trichomycin
    D02143 Trichomycin (JP19)
  Triprolidine
    D08648 Triprolidine (INN)
    D01782 Triprolidine hydrochloride (USP)
  Tripelennamine
    D02091 Tripelennamine hydrochloride (USP)
  Trimethylcetylammonium pentachlorophenate
    D01556 Trimethylcetylammonium pentachlorophenate (JAN)
  Trimetoquinol
    D01978 Trimetoquinol hydrochloride
    D05037 Trimetoquinol hydrochloride hydrate (JP19)
  Trimebutine
    D08639 Trimebutine (INN)
    D01500 Trimebutine maleate (JP19)
  Tolciclate
    D01384 Tolciclate (JAN/USAN/INN)
  Tolnaftate
    D00381 Tolnaftate (JP19/USP/INN)
  Troxipide
    D01306 Troxipide (JP19/INN)
  Thonzylamine
    D08587 Thonzylamine (INN)
    D01801 Thonzylamine hydrochloride (JAN/USAN)
  Nystatin
    D00202 Nystatin (JP19/USP/INN)
  Naphazoline
    D08253 Naphazoline (INN)
    D00743 Naphazoline hydrochloride (JP19/USP)
    D01021 Naphazoline nitrate (JP19)
  Nicotine
    D03365 Nicotine (USP)
  Nitrophenol
    C00870 4-Nitrophenol
  Ferrous lactate
    C17382 Ferrous lactate
  Neticonazole
    D01620 Neticonazole hydrochloride (JAN)
  Bacitracin
    D00128 Bacitracin (JP19/USP/INN)
  Papaverine
    D07425 Papaverine (BAN)
    D02218 Papaverine hydrochloride (JP19/USP)
  Haloprogin
    D00339 Haloprogin (JAN/USAN/INN)
  Picosulfate
    D01612 Sodium picosulfate hydrate (JP19)
  Bisacodyl
    D00245 Bisacodyl (JP19/USP/INN)
  Vitamin A oil
    D00069 Vitamin A oil (JP19)
  Aluminum hydroxynaphthoate
  Hydrocortisone
    D00088 Hydrocortisone (JP19/USP/INN)
  Hydrocortisone acetate
    D00165 Hydrocortisone acetate (JP19/USP)
  Hydrocortisone butyrate
    D01619 Hydrocortisone butyrate (JP19/USP)
  Hydrotalcite
    D03238 Hydrotalcite (JAN/INN)
  Bifonazole
    D01775 Bifonazole (JP19/USAN/INN)
  Piperazine
    D00807 Piperazine (USP)
    D01393 Piperazine phosphate (USP)
    D02127 Piperazine citrate (USP)
    D02145 Piperazine adipate (JP19/USP)
    D08381 Piperazine hexahydrate
  Ethyl piperidinoacetylaminobenzoate
    D01519 Ethyl piperidinoacetylaminobenzoate (JAN)
  Pyrvinium pamoate
    C07412 Pyrvinium
    D00489 Pyrvinium pamoate (JAN/USP)
  Pirenzepine
    D08389 Pirenzepine (USAN/INN)
    D01297 Pirenzepine hydrochloride (USAN)
    D05276 Pirenzepine hydrochloride hydrate (JP19)
  Pyrrolnitrin
    D01094 Pyrrolnitrin (JP19/USAN/INN)
  Piroxicam
    D00127 Piroxicam (JP19/USP/INN)
  Piroctone olamine
    D05505 Piroctone olamine (USAN)
  Ferric pyrophosphate
    D04946 Ferric pyrophosphate, soluble (JAN)
  Phytonadione
    D00148 Phytonadione (JP19/USP)
  Phylloquinone
    C02059 Phylloquinone
  Fexofenadine
    D00671 Fexofenadine hydrochloride (JP19/USP)
    D07958 Fexofenadine (INN)
  Pheniramine
    D08355 Pheniramine (INN)
    D01174 Pheniramine maleate (JAN/USP)
  Phenylephrine
    D08365 Phenylephrine (INN)
    D00511 Phenylephrine hydrochloride (JP19/USP)
  Fenethazine
    D02602 Fenethazine (INN)
  Phenol
    D00033 Phenol (JP19/USP)
  Phenol and zinc oxide liniment
    D04802 Phenol and zinc oxide liniment (JP19)
  Phenothrin
    D08357 Phenothrin (INN)
  Felbinac
    D01675 Felbinac (JP19/USAN/INN)
  Pseudoephedrine
    D08449 Pseudoephedrine (INN)
    D00485 Pseudoephedrine hydrochloride (USP)
    D05649 Pseudoephedrine sulfate (USP)
  Scopolamine butylbromide
    D01451 Scopolamine butylbromide (JP19)
  Butenafine
    D07596 Butenafine (INN)
    D01093 Butenafine hydrochloride (JP19/USAN)
  Bufexamac
    D01271 Bufexamac (JAN/INN)
  Ferrous fumarate
    D01194 Ferrous fumarate (JAN/USP)
  Fradiomycin
    D05140 Framycetin (INN)
    D01618 Neomycin sulfate (USP)
  Pranoprofen
    D01578 Pranoprofen (JP19/INN)
  Flavoxate
    D07961 Flavoxate (INN)
    D00718 Flavoxate hydrochloride (JP19/USP)
  Fluocinolone acetonide
    D01825 Fluocinolone acetonide (JP19/USP/INN)
  Fluticasone propionate
    D01708 Fluticasone propionate (JAN/USP)
  Flunisolide
    D00324 Flunisolide (JAN/USP)
    D04214 Flunisolide acetate (USAN)
  Prednisolone
    D00472 Prednisolone (JP19/USP/INN)
  Prednisolone acetate
    D00980 Prednisolone acetate (JP19/USP/INN)
    D03301 Prednisolone valerate acetate (JAN)
  Prednisolone valerate
    D03301 Prednisolone valerate acetate (JAN)
  Procaine
    D08422 Procaine (INN)
    D00740 Procaine hydrochloride (JP19/USP)
  Proxyphylline
    D01771 Proxyphylline (JAN/INN)
  Bromhexine
    D07542 Bromhexine (INN)
    D01778 Bromhexine hydrochloride (JP19/USAN)
  Bromovalerylurea
    D01391 Bromovalerylurea (JP19)
  Promethazine
    D00494 Promethazine (JAN/INN)
    D00480 Promethazine hydrochloride (JP19/USP)
    D01242 Promethazine teoclate (JAN/INN)
    D03290 Promethazine methylenedisalicylate (JAN)
  Hexamine
    D00393 Methenamine (USP/INN)
    D00856 Methenamine mandelate (USP)
  Beclometasone dipropionate
    D00689 Beclomethasone dipropionate (USP)
  Bethanechol chloride
    C06850 Bethanechol
    D01000 Bethanechol chloride (JP19/USP)
  Betamethasone valerate
    D01357 Betamethasone valerate (JP19/USP)
  Heparin sodium
    D02112 Heparin sodium (JP19/USP/INN)
  Heparinoid
    D04799 Heparinoid (JAN)
  Bepotastine
    D01654 Bepotastine besylate (USAN)
    D09705 Bepotastine (USAN/INN)
  Pemirolast potassium
    D01088 Pemirolast potassium (JP19/USAN)
  Veradoline
    D06289 Veradoline hydrochloride (USAN)
  Belladonna extract
    D03069 Belladonna (USP)
    D03223 Belladonna leaf (USP)
    D03224 Belladonna root (JP19)
  Periphermine
    C17380 Diacetylaminoazotoluene
  Berberine
    C00757 Berberine
    D01250 Berberine chloride hydrate (JP19)
    D03258 Berberine tannate (JP19)
    D03293 Berberine sulfate hydrate (JAN)
  Pentoxyverine
    D08334 Pentoxyverine (INN)
    D01260 Pentoxyverine citrate (JP19)
  Pentoxy pentane
  Homosulfamine
    D04815 Homosulfamine
  Polyethylenesulfonate
    D04825 Lyapolate sodium (USAN)
  Polymyxin B
    D08401 Polymyxin B (INN)
    D01066 Polymyxin B sulfate (USP/INN)
  Mercurochrome
    D00861 Mercurochrome (JAN)
  Miconazole
    D00416 Miconazole (JP19/USP/INN)
    D00882 Miconazole nitrate (JP19/USP)
  Mequitazine
    D01324 Mequitazine (JP19/INN)
  Meclizine hydrochloride
    D08163 Meclozine (BAN)
    D01317 Meclizine hydrochloride (JAN/USP)
  Sodium aluminometasilicate
  Magnesium aluminometasilicate
    D03242 Magnesium aluminometasilicate (JP19/NF)
  Metixene
    D08209 Metixene (INN)
    D01871 Methixene hydrochloride (USAN)
  Methylatropine
    D03814 Atropine methylbromide (JAN)
  Anisotropine methylbromide
    D00232 Anisotropine methylbromide (USAN)
  Methylephedrine
    D08206 Methylephedrine (BAN)
    D02109 dl-Methylephedrine hydrochloride (JP19)
    D09842 dl-Methylephedrine saccharinate (JAN)
  Methyloctatropine
    D00232 Anisotropine methylbromide (USAN)
  Methyl L-cysteine
    D01574 Methyl L-cysteine hydrochloride (JAN)
  Methylscopolamine
    D01976 N-Methylscopolamine methylsulfate (JAN)
  Hyoscyamine methylbromide
    D01648 Hyoscyamine methylbromide (JAN)
  Methylbenactyzium
    D01315 Methylbenactyzium bromide (JP19/INN)
  Methocarbamol
    D00402 Methocarbamol (JAN/USP/INN)
  Methoxyphenamine
    D01635 Methoxyphenamine hydrochloride (JAN)
  Methdilazine
    D04979 Methdilazine (INN)
    D04980 Methdilazine hydrochloride (USP)
  Mepivacaine
    D08181 Mepivacaine (INN)
  Mebhydrolin
    D08161 Mebhydrolin (INN)
    D01786 Mebhydrolin napadisilate (JAN)
  Meprylcaine hydrochloride
    D01417 Meprylcaine hydrochloride (JAN)
  Mononitroguaiacol
    C17385 5-Nitroguaiacol
    C17386 4-Nitroguaiacol
  Rauwolfia serpentina
    D05705 Rauwolfia serpentina (USP)
  Lactylphenetidine
    C14262 p-Lactophenetide; Lactylphenetidin
  Lanoconazole
    D01092 Lanoconazole (JP19/INN)
  Lidocaine
    D00358 Lidocaine (JP19/USP/INN)
    D02086 Lidocaine hydrochloride (JAN/USP)
  Lithospermum root
  Cobalt sulfate
    C17383 Cobaltous sulfate
  Ferrous sulfate
    D01725 Ferrous sulfate (USP)
    D04172 Ferrous sulfate, dried (USP)
  Cupric sulfate
    D03613 Cupric sulfate (USP)
  Manganese sulfate
    D04854 Manganese sulfate (USP)
  Resorcin
    D00133 Resorcinol (USP)
  Vitamin A
    D06543 Vitamin A (USP)
  Retinol acetate
    D01621 Retinol acetate (JP19)
  Retinol palmitate
    D00164 Retinol palmitate (JP19)
  Scopolia extract
    D04062 Scopolia extract (JP19)
  Scopolia rhizome
    D06805 Scopolia rhizome (JP19)
  Loxoprofen
    D08149 Loxoprofen (INN)
    D01709 Loxoprofen sodium hydrate (JP19)
  Loperamide
    D08144 Loperamide (INN)
    D00729 Loperamide hydrochloride (JAN/USP)
  Loratadine
    D00364 Loratadine (JAN/USP/INN)
Crude drugs
  Red cashew
    D06697 Polygonum root (JP19)
  Linseed oil
    D12016 Linum usitatissimum seed
  Arnica
    D12025 Arnica
  Aloe
    D06681 Aloe (JP19/USP)
  Apricot
  Taxus cuspidata (Japanese yew)
    D12024 Japanese yew
  Clematis root
    D06694 Clematis root (JP19)
  Artemisia capillaris
    D06682 Artemisia capillaris flower (JP19)
  Artemisia capillaris flower
    D06682 Artemisia capillaris flower (JP19)
  Epimedium herb
    D06808 Epimedium herb (JP19)
  Lindera root
    D06696 Lindera root (JP19)
  Bearberry leaf
    D06684 Bearberry leaf (JP19)
    D06809 Uva ursi fluidextract (JP19)
  Rose fruit
    D06685 Rose fruit (JP19)
  Corydalis tuber
    D06686 Corydalis tuber (JP19)
  Scutellaria root
    D06688 Scutellaria root (JP19)
  Phellodendron bark
    D06689 Phellodendron bark (JP19)
  Coptis rhizome
    D00092 Coptis rhizome (JP19)
  Male seal sex organ
    D09164 Male seal sex organ
  Myrobalan fruit
    D09139 Myrobalan fruit (Non-JPS)
  Polygonum root
    D06697 Polygonum root (JP19)
  Zedoary
    D06692 Zedoary (JP19)
  Cascara sagrada
    D04396 Cascara sagrada (USP)
  Patchouli
    D09125 Pogostemon herb (JP19)
  Pueraria root
    D06693 Pueraria root (JP19)
  Talcum crystallinum
    D06895 Aluminum silicate hydrate with silicon dioxide (JP19)
  Magnolia bark
    D06720 Magnolia bark (JP19)
  Chinese cnidium rhizome
    D09211 Chinese cnidium rhizome
  Trichosanthes root
    D06701 Trichosanthes root (JP19)
  Salix gilgiana (Japanese willow)
  Nardostachys root
    D09122 Nardostachytis rhizoma
  Glycyrrhiza
    D04365 Glycyrrhiza (JP19)
  Tussilago farfara flower bud
    D09248 Tussilago farfara flower bud
  Sinomenium stem
    D06785 Sinomenium stem (JP19)
  Catalpa fruit
    D06705 Catalpa fruit (JP19)
  Notopterygium rhizome
    D06707 Notopterygium rhizome (JP19)
  Apricot kernel
    D04331 Apricot kernel water (JP19)
    D06708 Apricot kernel (JP19)
  Lycium leaf
    D09221 Lycium leaf (Non-JPS)
  Sophora root
    D06710 Sophora root (JP19)
  Dianthus herb
    D09124 Dianthus above ground part
    D09124 Dianthus above ground part
  Melia bark
    D09126 Melia bark
  Schizonepeta spike
    D06711 Schizonepeta spike (JP19)
  Schizonepeta spike
    D06711 Schizonepeta spike (JP19)
  Pharbitis seed
    D06715 Pharbitis seed (JP19)
  Pharbitis seed fat
  Scrophularia root
    D09127 Scrophularia root (Non-JPS)
  Testis extract
  Male canine sex organ
    D12026 Canis male sex organ
  Cyperus rhizome
    D06719 Cyperus rhizome (JP19)
  Magnolia bark
    D06720 Magnolia bark (JP19)
  Ligusticum
    D09297 Ligusticum sinese rhizome (Non-JPS)
    D09548 Osmorhiza rhizome (Non-JPS)
  Dark male donkey sex organ
    D12023 Dark male donkey sex organ
  Cowberry leaf
    D09235 Cowberry leaf
  Achyranthes root
    D06722 Achyranthes root (JP19)
  Evodia fruit
    D00173 Evodia fruit (JP19)
  Polygonum cuspidatum root
    D09130 Polygonum cuspidatum root
  Burdock fruit
    D06723 Burdock fruit (JP19)
  Trogopterus feces
    D09134 Trogopterus feces
  Calumba
